Reaction: 2 an oxidized c-type cytochrome + POLYVINYL-ALCOHOL = 2 Cytochromes-C-Reduced + Oxidized-Polyvinyl-Alcohol
Not balanced or not checked.
Compounds:
- an oxidized c-type cytochrome (MNXM230; metacycM:Cytochromes-C-Oxidized), C34H32FeN4O4S2*2, charge -1, SMILES [*]SC(C)C1=C(C)C2=CC3=C(C(C)S[*])C(C)=C4C=C5C(C)=C(CCC(=O)[O-])C6=[N+]5[Fe-]5(N7C(=CC1=[N+]25)C(C)=C(CCC(=O)[O-])C7=C6)N43
- POLYVINYL-ALCOHOL (MNXM734302; seedM:cpd27805), C5H10O2*2, charge 0, SMILES [*]CC(O)CC(O)C[*]
- Cytochromes-C-Reduced (MNXM537; seedM:cpd26785), C34H32FeN4O4S2*2, charge -2, SMILES [*]SC(C)C1=C(C)C2=CC3=C(C(C)S[*])C(C)=C4C=C5C(C)=C(CCC(=O)[O-])C6=[N+]5[Fe-2]5(N2C1=CC1=C(C)C(CCC(=O)[O-])=C([CH+]6)N15)N43
- Oxidized-Polyvinyl-Alcohol (MNXM735580; seedM:cpd27747), C5H6O2*2, charge 0, SMILES [*]CC(=O)C=C(O)C[*]

The same reaction in each source database:
- ModelSEED: 2 Cytochromes-C-Oxidized + POLYVINYL-ALCOHOL = 4 H+ + 2 Cytochromes-C-Reduced + Oxidized-Polyvinyl-Alcohol

Names: polyvinyl alcohol dehydrogenase (cytochrome)
EC numbers: 1.1.2.6 (polyvinyl alcohol dehydrogenase (cytochrome))
Source identifiers: ModelSEED rxn43655
MetaNetX MNXR185291
